L-leucine biosynthesis in Burkholderia pseudomallei (strain 1710b)

Class: Amino-acid biosynthesis

Sub-pathway: L-leucine from 3-methyl-2-oxobutanoate
Step 1 of 4: 2-isopropylmalate synthase, gene leuA (BURPS1710b_1424), UniProt Q3JUB9, EC 2.3.3.13
  3-methyl-2-oxobutanoate + acetyl-CoA + H2O = (2S)-2-isopropylmalate + CoA + H(+) [RHEA:21524]
  Cofactors: Mn(2+)
  Location: Cytoplasm
  Evidence for the pathway: by sequence model
Step 2 of 4: 3-isopropylmalate dehydratase large subunit, gene leuC (BURPS1710b_A0778), UniProt Q3JKG6, EC 4.2.1.33
  (2R,3S)-3-isopropylmalate = (2S)-2-isopropylmalate [RHEA:32287]
  Cofactors: [4Fe-4S] cluster
  Function: Catalyzes the isomerization between 2-isopropylmalate and 3-isopropylmalate, via the formation of 2-isopropylmaleate.
  Evidence for the pathway: by sequence model
Step 2 of 4: 3-isopropylmalate dehydratase small subunit, gene leuD (BURPS1710b_A0776), UniProt Q3JKG8, EC 4.2.1.33
  (2R,3S)-3-isopropylmalate = (2S)-2-isopropylmalate [RHEA:32287]
  Evidence for the pathway: by sequence model
Step 3 of 4: 3-isopropylmalate dehydrogenase, gene leuB (BURPS1710b_A0775), UniProt Q3JKG9, EC 1.1.1.85
  (2R,3S)-3-isopropylmalate + NAD(+) = 4-methyl-2-oxopentanoate + CO2 + NADH [RHEA:32271]
  Cofactors: Mg(2+), Mn(2+)
  Location: Cytoplasm
  Function: Catalyzes the oxidation of 3-carboxy-2-hydroxy-4-methylpentanoate (3-isopropylmalate) to 3-carboxy-4-methyl-2-oxopentanoate. The product decarboxylates to 4-methyl-2 oxopentanoate.
  Evidence for the pathway: by sequence model
